Compound: L-Arginine phosphate
KEGG compound C05945
Also called: N5-[Imino(phosphonoamino)methyl]L-ornithine; omega-N-Phosphoarginine; Arginine phosphate; L-Arginine-NG-phosphoric acid; Phosphoarginine A; N-Phospho-L-arginine; N(omega)-Phospho-L-arginine; Phosphoarginine

[Properties]
* Formula: C6H15N4O5P
* Exact mass: 254.0780
* Mol weight: 254.18

[Reactions]
* ATP + L-Arginine <=> ADP + L-Arginine phosphate (R00554, EC 2.7.3.3)

[Pathways]
* Arginine and proline metabolism (map00330)

[Cross-references]
* CAS: 1189-11-3
* PubChem: 8229
* ChEBI: 18412
* PDB-CCD: RPI[PDBj]
* J-GLOBAL: J20.415C
